DNAJC25-GNG10 (Homo sapiens): relations recorded in Comparative Toxicogenomics Database

DNAJC25-GNG10 is affected by aflatoxin B1 [PMID 27153756]; all-trans-retinoic acid [PMID 33167477]; cisplatin [PMID 27392435]; hydrogen peroxide [PMID 20044591]; ozone [PMID 35430440]; valproic acid [PMID 29154799].